Curated chemical-gene interactions, Comparative Toxicogenomics Database (part 2 of 18)
Organism: Homo sapiens

- PTEN protein affects the reaction [HAGLR protein affects the reaction [the compound results in decreased phosphorylation of AKT1 protein]] (PMID 38088496)
- Resveratrol inhibits the reaction [the compound results in decreased phosphorylation of AKT1 protein] (PMID 27049278)
- Rosiglitazone inhibits the reaction [the compound results in decreased phosphorylation of AKT1 protein] (PMID 21333731)
- spiraeoside inhibits the reaction [the compound results in decreased phosphorylation of AKT1 protein] (PMID 32602595)
- Wortmannin inhibits the reaction [nuciferine inhibits the reaction [[the compound deficiency co-treated with Oxygen deficiency] results in decreased phosphorylation of AKT1 protein]] (PMID 38528077)
- zhenwu decoction inhibits the reaction [[Palmitic Acid co-treated with the compound] results in increased phosphorylation of AKT1 protein] (PMID 37523837)
- [the compound deficiency co-treated with Oxygen deficiency] results in decreased phosphorylation of AKT2 protein (PMID 38528077)
- nuciferine inhibits the reaction [[the compound deficiency co-treated with Oxygen deficiency] results in decreased phosphorylation of AKT2 protein] (PMID 38528077)
- Wortmannin inhibits the reaction [nuciferine inhibits the reaction [[the compound deficiency co-treated with Oxygen deficiency] results in decreased phosphorylation of AKT2 protein]] (PMID 38528077)
- [the compound deficiency co-treated with Oxygen deficiency] results in decreased phosphorylation of AKT3 protein (PMID 38528077)
- nuciferine inhibits the reaction [[the compound deficiency co-treated with Oxygen deficiency] results in decreased phosphorylation of AKT3 protein] (PMID 38528077)
- Wortmannin inhibits the reaction [nuciferine inhibits the reaction [[the compound deficiency co-treated with Oxygen deficiency] results in decreased phosphorylation of AKT3 protein]] (PMID 38528077)
- [Fructose co-treated with the compound] results in increased glycation of ALB protein (PMID 36933777)
- [Peroxynitrous Acid co-treated with the compound] results in increased glycation of ALB protein (PMID 12196478)
- Phlorhizin inhibits the reaction [the compound results in decreased uptake of ALB protein] (PMID 16313995)
- pimagedine inhibits the reaction [[Fructose co-treated with the compound] results in increased glycation of ALB protein] (PMID 36933777)
- pimagedine inhibits the reaction [[Peroxynitrous Acid co-treated with the compound] results in increased glycation of ALB protein] (PMID 12196478)
- ursonic acid inhibits the reaction [[Fructose co-treated with the compound] results in increased glycation of ALB protein] (PMID 36933777)
- [the compound co-treated with Deferoxamine] results in increased expression of APAF1 mRNA (PMID 33962019)
- Melatonin inhibits the reaction [[the compound co-treated with Deferoxamine] results in increased expression of APAF1 mRNA] (PMID 33962019)
- the compound promotes the reaction [Copper Sulfate results in increased cleavage of APOB protein] (PMID 19489629)
- APP protein mutant form results in increased abundance of the compound (PMID 39172838)
- PF-06840003 inhibits the reaction [APP protein mutant form results in increased abundance of the compound] (PMID 39172838)
- the compound promotes the reaction [AQP3 protein results in increased transport of Glycerol] (PMID 12234316)
- [Arsenic Trioxide co-treated with the compound] results in increased expression of AQP7 mRNA (PMID 37146668)
- [Arsenic Trioxide co-treated with the compound] results in increased expression of AQP7 protein (PMID 37146668)
- INS protein inhibits the reaction [[Arsenic Trioxide co-treated with the compound] results in increased expression of AQP7 mRNA] (PMID 37146668)
- INS protein inhibits the reaction [[Arsenic Trioxide co-treated with the compound] results in increased expression of AQP7 protein] (PMID 37146668)
- [the compound co-treated with Deferoxamine] results in increased expression of ARNT mRNA (PMID 33962019)
- the compound promotes the reaction [[ARNT protein binds to G6PC1 promoter] which results in increased expression of G6PC1 mRNA] (PMID 15767253)
- Melatonin inhibits the reaction [[the compound co-treated with Deferoxamine] results in increased expression of ARNT mRNA] (PMID 33962019)
- [imeglimin co-treated with the compound] promotes the reaction [Thapsigargin results in increased expression of ATF3 mRNA] (PMID 34588186)
- 2-(1,3-benzodioxol-5-yl)-N-(5-methyl-4-(1-(2-methylbenzoyl)-2,3-dihydroindol-5-yl)-1,3-thiazol-2-yl)acetamide inhibits the reaction [ginsenoside Rg3 inhibits the reaction [the compound results in increased expression of ATF4 protein]] (PMID 39579577)
- 4-Quinolones analog inhibits the reaction [the compound deficiency results in increased expression of ATF4 protein] (PMID 31022492)
- Acetylcysteine inhibits the reaction [the compound results in increased expression of ATF4 protein] (PMID 39579577)
- ATF4 protein results in increased susceptibility to the compound (PMID 27278863)
- [Galactose co-treated with the compound deficiency] promotes the reaction [Leflunomide results in increased expression of ATF4 protein] (PMID 29427785)
- ginsenoside Rg3 inhibits the reaction [the compound results in increased expression of ATF4 protein] (PMID 39579577)
- ginsenoside Rg3 promotes the reaction [Acetylcysteine inhibits the reaction [the compound results in increased expression of ATF4 protein]] (PMID 39579577)
- [imeglimin co-treated with the compound] promotes the reaction [Thapsigargin results in increased expression of ATF4 mRNA] (PMID 34588186)
- salubrinal inhibits the reaction [4-Quinolones analog inhibits the reaction [the compound deficiency results in increased expression of ATF4 protein]] (PMID 31022492)
- 4-Quinolones analog inhibits the reaction [the compound deficiency results in increased expression of ATF6 protein] (PMID 31022492)
- ATF6 protein modified form promotes the reaction [4-Quinolones analog inhibits the reaction [the compound deficiency results in increased expression of HSPA5 protein]] (PMID 31022492)
- Deoxyglucose inhibits the reaction [ginsenoside Re inhibits the reaction [the compound results in increased expression of ATF6 mRNA]] (PMID 39798073)
- Deoxyglucose inhibits the reaction [ginsenoside Re inhibits the reaction [the compound results in increased expression of ATF6 protein]] (PMID 39798073)
- ginsenoside Re inhibits the reaction [the compound results in increased expression of ATF6 mRNA] (PMID 39798073)
- ginsenoside Re inhibits the reaction [the compound results in increased expression of ATF6 protein] (PMID 39798073)
- the compound results in decreased expression of and results in decreased activity of ATP1A1 protein (PMID 22162761)
- INS protein inhibits the reaction [the compound results in decreased expression of ATP1A1 protein] (PMID 22162761)
- [the compound co-treated with Deferoxamine] results in increased expression of BAK1 mRNA (PMID 33962019)
- Melatonin inhibits the reaction [[the compound co-treated with Deferoxamine] results in increased expression of BAK1 mRNA] (PMID 33962019)
- 2-(1,3-benzodioxol-5-yl)-N-(5-methyl-4-(1-(2-methylbenzoyl)-2,3-dihydroindol-5-yl)-1,3-thiazol-2-yl)acetamide inhibits the reaction [ginsenoside Rg3 inhibits the reaction [the compound results in increased expression of BAX protein]] (PMID 39579577)
- 2-(4-morpholinyl)-8-phenyl-4H-1-benzopyran-4-one inhibits the reaction [spiraeoside inhibits the reaction [the compound results in increased expression of BAX protein]] (PMID 32602595)
- asiatic acid inhibits the reaction [the compound results in increased expression of BAX mRNA] (PMID 30802477)
- [Carnosine co-treated with asiatic acid] inhibits the reaction [the compound results in increased expression of BAX mRNA] (PMID 30802477)
- Carnosine inhibits the reaction [the compound results in increased expression of BAX mRNA] (PMID 30802477)
- DDIT3 protein inhibits the reaction [ginsenoside Re inhibits the reaction [the compound results in increased expression of BAX protein]] (PMID 39798073)
- Deoxyglucose inhibits the reaction [ginsenoside Re inhibits the reaction [the compound results in increased expression of BAX protein]] (PMID 39798073)
- diallyl trisulfide inhibits the reaction [the compound results in increased expression of BAX protein] (PMID 31115753)
- ginsenoside Re inhibits the reaction [the compound results in increased expression of BAX protein] (PMID 39798073)
- ginsenoside Rg3 inhibits the reaction [the compound results in increased expression of BAX protein] (PMID 39579577)
- [the compound co-treated with Deferoxamine] results in increased expression of BAX mRNA (PMID 33962019)
- [the compound co-treated with Deferoxamine] results in increased expression of BAX protein (PMID 33962019)
- Melatonin inhibits the reaction [[the compound co-treated with Deferoxamine] results in increased expression of BAX mRNA] (PMID 33962019)
- Melatonin inhibits the reaction [[the compound co-treated with Deferoxamine] results in increased expression of BAX protein] (PMID 33962019)
- MIR142 affects the reaction [TAOK1 mRNA alternative form affects the reaction [the compound results in increased expression of BAX protein]] (PMID 38124441)
- MIR142 inhibits the reaction [the compound results in increased expression of BAX protein] (PMID 38124441)
- MitoTEMPO inhibits the reaction [the compound results in increased expression of BAX protein] (PMID 31115753)
- NDRG2 protein promotes the reaction [[Oxygen deficiency co-treated with the compound deficiency] results in increased expression of BAX protein] (PMID 23451161)
- polyethylene glycol loxenatide inhibits the reaction [the compound results in increased expression of BAX protein] (PMID 37417536)
- Resveratrol inhibits the reaction [the compound results in increased expression of BAX protein] (PMID 24218232)
- salvianolic acid inhibits the reaction [the compound results in increased expression of BAX protein] (PMID 30431688)
- SOX6 protein inhibits the reaction [MIR142 inhibits the reaction [the compound results in increased expression of BAX protein]] (PMID 38124441)
- spiraeoside inhibits the reaction [the compound results in increased expression of BAX protein] (PMID 32602595)
- TAOK1 mRNA alternative form affects the reaction [the compound results in increased expression of BAX protein] (PMID 38124441)
- [the compound co-treated with Deferoxamine] results in increased expression of BBC3 mRNA (PMID 33962019)
- Melatonin inhibits the reaction [[the compound co-treated with Deferoxamine] results in increased expression of BBC3 mRNA] (PMID 33962019)
- [Palmitic Acid co-treated with the compound] results in increased expression of BBC3 mRNA (PMID 24451382)
- SIRT1 protein mutant form inhibits the reaction [[Palmitic Acid co-treated with the compound] results in increased expression of BBC3 mRNA] (PMID 24451382)
- 2-(4-morpholinyl)-8-phenyl-4H-1-benzopyran-4-one inhibits the reaction [spiraeoside inhibits the reaction [the compound results in decreased expression of BCL2 protein]] (PMID 32602595)
- asiatic acid inhibits the reaction [the compound results in decreased expression of BCL2 mRNA] (PMID 30802477)
- asiatic acid promotes the reaction [Carnosine inhibits the reaction [the compound results in decreased expression of BCL2 mRNA]] (PMID 30802477)
- Berberine inhibits the reaction [the compound results in decreased expression of BCL2 protein] (PMID 23954465)
- Carnosine inhibits the reaction [the compound results in decreased expression of BCL2 mRNA] (PMID 30802477)
- Carnosine promotes the reaction [asiatic acid inhibits the reaction [the compound results in decreased expression of BCL2 mRNA]] (PMID 30802477)
- Catechin inhibits the reaction [the compound results in increased degradation of and results in decreased expression of BCL2 protein] (PMID 19557821)
- DDIT3 protein inhibits the reaction [ginsenoside Re inhibits the reaction [the compound results in decreased expression of BCL2 protein]] (PMID 39798073)
- Deoxyglucose inhibits the reaction [ginsenoside Re inhibits the reaction [the compound results in decreased expression of BCL2 protein]] (PMID 39798073)
- diallyl trisulfide inhibits the reaction [the compound results in decreased expression of BCL2 protein] (PMID 31115753)
- epigallocatechin gallate inhibits the reaction [the compound results in increased degradation of and results in decreased expression of BCL2 protein] (PMID 19557821)
- ginsenoside Re inhibits the reaction [the compound results in decreased expression of BCL2 protein] (PMID 39798073)
- Gliclazide inhibits the reaction [the compound results in decreased expression of BCL2 protein] (PMID 18088078)
- [the compound co-treated with Deferoxamine] results in decreased expression of BCL2 mRNA (PMID 33962019)
- [the compound co-treated with Deferoxamine] results in decreased expression of BCL2 protein (PMID 33962019)
- the compound inhibits the reaction [[KCNMA1 protein binds to KCNMB1 protein] which results in decreased expression of BCL2 protein] (PMID 21413024)
- the compound results in increased degradation of and results in decreased expression of BCL2 protein (PMID 19557821)
- Luteolin inhibits the reaction [the compound results in increased degradation of and results in decreased expression of BCL2 protein] (PMID 19557821)
- manganese(III)-tetrakis(4-benzoic acid)porphyrin inhibits the reaction [the compound results in decreased expression of BCL2 protein] (PMID 18088078)
- Melatonin inhibits the reaction [[the compound co-treated with Deferoxamine] results in decreased expression of BCL2 mRNA] (PMID 33962019)
- Melatonin inhibits the reaction [[the compound co-treated with Deferoxamine] results in decreased expression of BCL2 protein] (PMID 33962019)
- MIR142 affects the reaction [TAOK1 mRNA alternative form affects the reaction [the compound results in decreased expression of BCL2 protein]] (PMID 38124441)
- MIR142 inhibits the reaction [the compound results in decreased expression of BCL2 protein] (PMID 38124441)
- MitoTEMPO inhibits the reaction [the compound results in decreased expression of BCL2 protein] (PMID 31115753)
- NS 1619 inhibits the reaction [the compound inhibits the reaction [[KCNMA1 protein binds to KCNMB1 protein] which results in decreased expression of BCL2 protein]] (PMID 21413024)
- polyethylene glycol loxenatide inhibits the reaction [the compound results in decreased expression of BCL2 protein] (PMID 37417536)
- Quercetin inhibits the reaction [the compound results in increased degradation of and results in decreased expression of BCL2 protein] (PMID 19557821)
- [Resveratrol co-treated with the compound] results in increased expression of BCL2 protein (PMID 24218232)
- Rutin inhibits the reaction [the compound results in increased degradation of and results in decreased expression of BCL2 protein] (PMID 19557821)
- salvianolic acid inhibits the reaction [the compound results in decreased expression of BCL2 protein] (PMID 30431688)
- SOX6 protein inhibits the reaction [MIR142 inhibits the reaction [the compound results in decreased expression of BCL2 protein]] (PMID 38124441)
- spiraeoside inhibits the reaction [the compound results in decreased expression of BCL2 protein] (PMID 32602595)
- Tamoxifen inhibits the reaction [the compound inhibits the reaction [[KCNMA1 protein binds to KCNMB1 protein] which results in decreased expression of BCL2 protein]] (PMID 21413024)
- TAOK1 mRNA alternative form affects the reaction [the compound results in decreased expression of BCL2 protein] (PMID 38124441)
- [the compound co-treated with Deferoxamine] results in increased expression of BCL2L15 mRNA (PMID 33962019)
- Melatonin inhibits the reaction [[the compound co-treated with Deferoxamine] results in increased expression of BCL2L15 mRNA] (PMID 33962019)
- [the compound co-treated with Deferoxamine] results in increased expression of BID mRNA (PMID 33962019)
- Melatonin inhibits the reaction [[the compound co-treated with Deferoxamine] results in increased expression of BID mRNA] (PMID 33962019)
- cobaltiprotoporphyrin inhibits the reaction [the compound results in decreased expression of BMP2 mRNA] (PMID 19924377)
- tin mesoporphyrin promotes the reaction [the compound results in decreased expression of BMP2 mRNA] (PMID 19924377)
- [the compound co-treated with Deferoxamine] results in increased expression of BNIP3 mRNA (PMID 33962019)
- Melatonin inhibits the reaction [[the compound co-treated with Deferoxamine] results in increased expression of BNIP3 mRNA] (PMID 33962019)
- [the compound co-treated with Deferoxamine] results in increased expression of BNIP3L mRNA (PMID 33962019)
- Melatonin inhibits the reaction [[the compound co-treated with Deferoxamine] results in increased expression of BNIP3L mRNA] (PMID 33962019)
- Furans analog inhibits the reaction [the compound results in increased expression of CAPN1 protein] (PMID 28911973)
- Allopurinol inhibits the reaction [the compound results in increased expression of CASP1 protein] (PMID 23647015)
- aucubin inhibits the reaction [[the compound co-treated with TGFB1 protein] results in increased cleavage of CASP1 protein] (PMID 35961541)
- bellidifolin inhibits the reaction [[Oxygen deficiency co-treated with the compound deficiency] results in increased expression of CASP1 protein] (PMID 37127800)
- [the compound co-treated with TGFB1 protein] results in increased cleavage of CASP1 protein (PMID 35961541)
- the compound results in increased expression of and results in increased cleavage of CASP1 protein (PMID 38088496)
- HAGLR protein affects the reaction [the compound results in increased expression of and results in increased cleavage of CASP1 protein] (PMID 38088496)
- HAGLR protein promotes the reaction [the compound results in increased expression of and results in increased cleavage of CASP1 protein] (PMID 38088496)
- L 709049 analog inhibits the reaction [the compound results in increased expression of CASP1 protein] (PMID 23647015)
- Lipopolysaccharides inhibits the reaction [swietenine inhibits the reaction [the compound results in increased expression of CASP1 protein]] (PMID 36066211)
- Lipopolysaccharides promotes the reaction [the compound results in increased expression of CASP1 protein] (PMID 36066211)
- loganin inhibits the reaction [the compound results in increased expression of CASP1 mRNA] (PMID 37473909)
- loganin inhibits the reaction [the compound results in increased expression of CASP1 protein] (PMID 37473909)
- MIR200C mRNA affects the reaction [the compound results in increased cleavage of CASP1 protein] (PMID 35607288)
- N-(1,2,3,5,6,7-hexahydro-S-indacen-4-ylcarbamoyl)-4-(2-hydroxy-2-propanyl)-2-furansulfonamide inhibits the reaction [the compound results in increased expression of CASP1 protein] (PMID 36066211)
- N-(1,2,3,5,6,7-hexahydro-S-indacen-4-ylcarbamoyl)-4-(2-hydroxy-2-propanyl)-2-furansulfonamide promotes the reaction [swietenine inhibits the reaction [the compound results in increased expression of CASP1 protein]] (PMID 36066211)
- [Oxygen deficiency co-treated with the compound deficiency] results in increased expression of CASP1 protein (PMID 37127800)
- PTEN protein affects the reaction [HAGLR protein affects the reaction [the compound results in increased expression of and results in increased cleavage of CASP1 protein]] (PMID 38088496)
- Quercetin inhibits the reaction [the compound results in increased expression of CASP1 protein] (PMID 23647015)
- SLC30A7 protein affects the reaction [MIR200C mRNA affects the reaction [the compound results in increased cleavage of CASP1 protein]] (PMID 35607288)
- swietenine inhibits the reaction [the compound results in increased expression of CASP1 protein] (PMID 36066211)
- TXNIP mRNA promotes the reaction [the compound results in increased expression of CASP1 protein] (PMID 23647015)
- 2-(1,3-benzodioxol-5-yl)-N-(5-methyl-4-(1-(2-methylbenzoyl)-2,3-dihydroindol-5-yl)-1,3-thiazol-2-yl)acetamide inhibits the reaction [ginsenoside Rg3 inhibits the reaction [the compound results in increased cleavage of CASP12 protein]] (PMID 39579577)
- Acetylcysteine inhibits the reaction [the compound results in increased cleavage of CASP12 protein] (PMID 39579577)
- ginsenoside Rg3 inhibits the reaction [the compound results in increased cleavage of CASP12 protein] (PMID 39579577)
- ginsenoside Rg3 promotes the reaction [Acetylcysteine inhibits the reaction [the compound results in increased cleavage of CASP12 protein]] (PMID 39579577)
- 2-(1,3-benzodioxol-5-yl)-N-(5-methyl-4-(1-(2-methylbenzoyl)-2,3-dihydroindol-5-yl)-1,3-thiazol-2-yl)acetamide inhibits the reaction [ginsenoside Rg3 inhibits the reaction [the compound results in increased cleavage of CASP3 protein]] (PMID 39579577)
- asiatic acid inhibits the reaction [the compound results in increased activity of CASP3 protein] (PMID 30802477)
- Captopril inhibits the reaction [the compound results in increased expression of CASP3 mRNA] (PMID 38115276)
- [Carnosine co-treated with asiatic acid] inhibits the reaction [the compound results in increased activity of CASP3 protein] (PMID 30802477)
- Carnosine inhibits the reaction [the compound results in increased activity of CASP3 protein] (PMID 30802477)
- DDIT3 protein inhibits the reaction [ginsenoside Re inhibits the reaction [the compound results in increased cleavage of CASP3 protein]] (PMID 39798073)
- Deoxyglucose inhibits the reaction [ginsenoside Re inhibits the reaction [the compound results in increased cleavage of CASP3 protein]] (PMID 39798073)
- diallyl trisulfide inhibits the reaction [the compound results in increased activity of CASP3 protein] (PMID 31115753)
- Fluorometholone inhibits the reaction [the compound results in increased activity of CASP3 protein] (PMID 35264022)
- ginsenoside Re inhibits the reaction [the compound results in increased cleavage of CASP3 protein] (PMID 39798073)
- ginsenoside Rg3 inhibits the reaction [the compound results in increased cleavage of CASP3 protein] (PMID 39579577)
- Gliclazide inhibits the reaction [the compound results in increased expression of CASP3 protein] (PMID 18088078)
- [the compound co-treated with Deferoxamine] results in increased expression of CASP3 mRNA (PMID 33962019)
- [the compound co-treated with Deferoxamine] results in increased expression of CASP3 protein (PMID 33962019)
- [the compound co-treated with Deferoxamine] results in increased expression of CASP3 protein modified form (PMID 33962019)
- [the compound deficiency co-treated with Acetylcysteine] results in increased activity of CASP3 protein (PMID 17309078)
- [the compound deficiency co-treated with CAT] results in increased activity of CASP3 protein (PMID 17309078)
- [the compound deficiency co-treated with Tetradecanoylphorbol Acetate] results in increased activity of CASP3 protein (PMID 17309078)
- huai qi huang inhibits the reaction [the compound results in increased expression of CASP3 mRNA] (PMID 38115276)
- manganese(III)-tetrakis(4-benzoic acid)porphyrin inhibits the reaction [the compound results in increased expression of CASP3 protein] (PMID 18088078)
- Melatonin inhibits the reaction [[the compound co-treated with Deferoxamine] results in increased expression of CASP3 mRNA] (PMID 33962019)
- Melatonin inhibits the reaction [[the compound co-treated with Deferoxamine] results in increased expression of CASP3 protein] (PMID 33962019)
- Melatonin inhibits the reaction [[the compound co-treated with Deferoxamine] results in increased expression of CASP3 protein modified form] (PMID 33962019)
- MIR142 affects the reaction [TAOK1 mRNA alternative form affects the reaction [the compound results in increased cleavage of CASP3 protein]] (PMID 38124441)
- MIR142 inhibits the reaction [the compound results in increased cleavage of CASP3 protein] (PMID 38124441)
- MitoTEMPO inhibits the reaction [the compound results in increased activity of CASP3 protein] (PMID 31115753)
- [Palmitic Acid co-treated with the compound] results in increased cleavage of CASP3 protein (PMID 24451382)
- polyethylene glycol loxenatide inhibits the reaction [the compound results in increased cleavage of CASP3 protein] (PMID 37417536)
- Rosiglitazone inhibits the reaction [the compound results in increased activity of CASP3 protein] (PMID 19767878)
- rutecarpine inhibits the reaction [the compound results in increased activity of CASP3 protein] (PMID 36928891)
- salvianolic acid inhibits the reaction [the compound results in increased cleavage of CASP3 protein] (PMID 30431688)
- SIRT1 protein inhibits the reaction [[Palmitic Acid co-treated with the compound] results in increased cleavage of CASP3 protein] (PMID 24451382)
- SOX6 protein inhibits the reaction [MIR142 inhibits the reaction [the compound results in increased cleavage of CASP3 protein]] (PMID 38124441)
- TAOK1 mRNA alternative form affects the reaction [the compound results in increased cleavage of CASP3 protein] (PMID 38124441)
- [the compound co-treated with Deferoxamine] results in increased expression of CASP8 mRNA (PMID 33962019)
- Melatonin inhibits the reaction [[the compound co-treated with Deferoxamine] results in increased expression of CASP8 mRNA] (PMID 33962019)
- 2-(1,3-benzodioxol-5-yl)-N-(5-methyl-4-(1-(2-methylbenzoyl)-2,3-dihydroindol-5-yl)-1,3-thiazol-2-yl)acetamide inhibits the reaction [ginsenoside Rg3 inhibits the reaction [the compound results in increased cleavage of CASP9 protein]] (PMID 39579577)
- ginsenoside Rg3 inhibits the reaction [the compound results in increased cleavage of CASP9 protein] (PMID 39579577)
- [the compound deficiency co-treated with Acetylcysteine] results in increased activity of CASP9 protein (PMID 17309078)
- [the compound deficiency co-treated with CAT] results in increased activity of CASP9 protein (PMID 17309078)
- [the compound deficiency co-treated with Tetradecanoylphorbol Acetate] results in increased activity of CASP9 protein (PMID 17309078)
- salvianolic acid inhibits the reaction [the compound results in increased cleavage of CASP9 protein] (PMID 30431688)
- 2-(4-morpholinyl)-8-phenyl-4H-1-benzopyran-4-one inhibits the reaction [spiraeoside inhibits the reaction [the compound results in increased activity of CAT protein]] (PMID 32602595)
- CAT inhibits the reaction [the compound deficiency affects the folding of SOD2 protein] (PMID 17309078)
- CAT inhibits the reaction [the compound deficiency results in increased activity of MAPK14 protein] (PMID 17309078)
- CAT inhibits the reaction [the compound deficiency results in increased activity of MAPK1 protein] (PMID 17309078)
- CAT inhibits the reaction [the compound deficiency results in increased activity of MAPK3 protein] (PMID 17309078)
- CAT inhibits the reaction [the compound deficiency results in increased degradation of SOD1 protein] (PMID 17309078)
- CAT protein inhibits the reaction [the compound promotes the reaction [EDN1 protein results in increased chemical synthesis of Inositol 1,4,5-Trisphosphate]] (PMID 20691780)
- cyclopamine inhibits the reaction [SHH protein inhibits the reaction [[Oxygen deficiency co-treated with the compound deficiency] results in decreased activity of CAT protein]] (PMID 27481074)
- Furans analog inhibits the reaction [the compound results in decreased activity of CAT protein] (PMID 28911973)
- ginsenoside Rg3 inhibits the reaction [the compound results in decreased expression of CAT protein] (PMID 39579577)
- [the compound deficiency co-treated with CAT] affects the localization of ENDOG protein (PMID 17309078)
- [the compound deficiency co-treated with CAT] results in increased cleavage of PARP1 protein (PMID 17309078)
- SHH protein inhibits the reaction [[Oxygen deficiency co-treated with the compound deficiency] results in decreased activity of CAT protein] (PMID 27481074)
- SIRT3 protein inhibits the reaction [the compound results in increased expression of CAT protein] (PMID 23494737)
- solanesol inhibits the reaction [the compound results in decreased activity of CAT protein] (PMID 37586544)
- spiraeoside inhibits the reaction [the compound results in increased activity of CAT protein] (PMID 32602595)
- EGF protein inhibits the reaction [the compound results in decreased expression of CAV1 mRNA] (PMID 19816600)
- Simvastatin inhibits the reaction [the compound results in decreased expression of CAV1 mRNA] (PMID 19816600)
- 2-(2,6-dimethyl-4-(3-(4-(methylthio)phenyl)-3-oxo-1-propenyl)phenoxyl)-2-methylpropanoic acid inhibits the reaction [[osteum co-treated with Palmitic Acid co-treated with the compound co-treated with INS protein co-treated with TNF protein co-treated with IL1B protein co-treated with TNF protein] results in increased secretion of CCL2 protein] (PMID 32613381)

Compound: Glucose (MeSH D005947)
